Reaction: D-galactose + NADP(+) = galactitol + NADPH
Not balanced or not checked.

The same reaction in each source database:
- ModelSEED: NADP + 3 H+ + Galactose = NADPH + Dulcose

Names: D-Galactose:NADP+ 1-oxidoreductase; aldose reductase
EC numbers: 1.1.1.21 (aldose reductase)
Source identifiers: ModelSEED rxn00811
MetaNetX MNXR134253
